Olfr273 (MGI:MGI:3030107)
Organism: Mus musculus
Type: Gene Ontology causal activity model

Annotated activities:
- Or13c3 acts causally upstream of or within G protein-coupled receptor signaling pathway [sequence alignment: PMID 14611657]
- Or13c3 acts causally upstream of or within sensory perception of smell [sequence alignment: PMID 14611657]
- Or13c3 has olfactory receptor activity [sequence alignment: PMID 14611657]
Other statements:
- Or13c3 (located in membrane) [sequence alignment: PMID 14611657]